A KEGG ortholog group

## Pathways
- Lysosome (map04142)

## Diseases
- Hermansky-Pudlak syndrome (H00166)

## Functional classification
- KEGG Orthology (KO) > Brite Hierarchies > Protein families: genetic information processing > Membrane trafficking
- Membrane trafficking > Endosome - Lysosome transport > Others > BLOC-1 complex

This ortholog is biogenesis of lysosome-related organelles complex 1 subunit 6.
KEGG ortholog K20188
Symbol: BLOC1S6

## Genes in model organisms
- Homo sapiens (human): BLOC1S6
- Mus musculus (house mouse): Bloc1s6
- Drosophila melanogaster (fruit fly): Pldn
- Rattus norvegicus (rat): Bloc1s6
- Danio rerio (zebrafish): bloc1s6

## Cross-references
- GO: 0031083

## References
- Setty SR et al. BLOC-1 is required for cargo-specific sorting from vacuolar early endosomes toward lysosome-related organelles. Mol Biol Cell 18:768-80 (2007) doi:10.1091/mbc.E06-12-1066
